SAMMSON via different mechanisms exerts its oncogenic roles in melanoma
The oncogenic role of SAMMSON lncRNA in tumorigenesis: A comprehensive review with especial focus on melanoma. Majid Ghasemian, et al. J Cell Mol Med. 2023 Dec;27(24):e202009045. PMC10746942, F1

SAMMSON via different mechanisms exerts its oncogenic roles in melanoma. SAMMSON promotes melanoma progression by affecting different signalling pathways, mitochondria biogenesis, protein synthesis, cell proliferation, invasion and migration. The overexpression of SAMMSON inhibits the localisation of CARF to nucleus which leads ubiquitination of p53 by HDM2 and follows its degradation. After silencing SAMMSON, CARF can translocate to the nucleus and interacts with HDM2, which inhibits ubiquitination of p53. On the contrary, silencing of SAMMSON increases FOXA2 expression that inhibits tumour progression. SAMMSON via interaction with CARF and p32 plays a pivotal role in the processing of mt‐rRNA and protein synthesis. Ub: Ubiquitin, CARF: Collaborator of Rapidly accelerated fibrosarcoma, HDM2 (or MDM2): Is an E3 ubiquitin‐protein ligase, EZH2: Enhancer of zeste homologue 2, H3K27me3: Trimethylation of lysine 27 in histone H3, FOXA2: Forkhead box protein A2, XRN2: 5′‐3′ exoribonuclease 2, Mt: Mitochondria, Chr: Chromosome.

Candidate Homo sapiens genes, from OCR of the figure and alias matching: CARF, SAMMSON, EZH2, FOXA2
